Organism: Homo sapiens

Components:
- MTREX (Exosome RNA helicase MTR4, UniProt P42285)
- TENT4A (Terminal nucleotidyltransferase 4A, UniProt Q5XG87)
- ZCCHC7 (Zinc finger CCHC domain-containing protein 7, UniProt Q8N3Z6)

EC: 3.6.4.13, 2.7.7.19
Rhea reactions: RHEA:11332, RHEA:13065
Evidence: biological system reconstruction evidence based on inference from background scientific knowledge used in manual assertion (ECO:0005547)
References: PMID 21855801

Complex: TRAMP complex, TENT4A-ZCCHC7 variant
Complex Portal accession: CPX-2749
Also called: MTR4-PAPD5-ZCCHC7 complex; MTR4-TENT4A-ZCCHC7 complex

Recognises and binds to splicing-defective pre-mRNAs and spliced-out introns leading to their rapid degradation by the nuclear exosome (CPX-476, CPX-591). Adds a short oligo(A) tail to the RNA which is assumed to make it a better substrate for 3'-end degradation.

Gene Ontology: RNA adenylyltransferase activity (GO:1990817); RNA binding (GO:0003723); RNA helicase activity (GO:0003724); TRAMP complex (GO:0031499); nucleus (GO:0005634)